Organism: Homo sapiens

Regulation collected from pathway and interaction resources:
1. ARNT+HIF1A complex activates [this gene product] [SPIKE; PMID 14517667, 8955077]
2. HIF1A (Hypoxia-inducible factor 1-alpha) activates [this gene product] [ACSN, Wang; PMID 8089148, 8955077]
3. CASP1 (Caspase-1) inhibits [this gene product] [SPIKE; PMID 17959595]
4. NFIA (Nuclear factor 1 A-type) acts on [this gene product] [SPIKE; PMID 9571041]
5. Signalling regulators without a cited paper, each activates [this gene product]: ARNT, ESR1 [Wang]
6. HIF1A (Hypoxia-inducible factor 1-alpha) induces transcription of [this gene product] [DoRothEA-A, ExTRI, HTRIdb, KEGG, PAZAR, RegNetwork, SIGNOR, TFactS, TFe, TRED, TRRUST, DoRothEA confidence A; PMID 19828020, 8089148, 8955077, 9748288]
7. ZNF224 (Zinc finger protein 224) represses transcription of [this gene product] [DoRothEA-A, ExTRI, GOA, HTRI, HTRIdb, SIGNOR, TRRUST, DoRothEA confidence A; PMID 12527367, 16150558, 17900823, 19741270]
8. ARNT (Aryl hydrocarbon receptor nuclear translocator) regulates transcription of [this gene product] [HOCOMOCO, KEGG, PAZAR, DoRothEA confidence C; PMID 8089148, 8955077]
9. MEF2A (Myocyte-specific enhancer factor 2A) induces transcription of [this gene product] [ExTRI, GEREDB, ORegAnno, PAZAR, DoRothEA confidence D; PMID 8413246, 8417365]
10. NFIA (Nuclear factor 1 A-type) induces transcription of [this gene product] [DoRothEA-A, PAZAR, RegNetwork, TRED, DoRothEA confidence A; PMID 12760745, 9571041]
11. PEG10 (Retrotransposon-derived protein PEG10) regulates transcription of [this gene product] [PAZAR; PMID 12760745, 9571041]
12. SP1 (Transcription factor Sp1) induces transcription of [this gene product] [DoRothEA-A, ExTRI, ORegAnno, PAZAR, RegNetwork, TFactS, TRED, TRRD, DoRothEA confidence A; PMID 10023068, 8524331]
13. NF1 (Neurofibromin) regulates transcription of [this gene product] [ORegAnno; PMID 8524331]
14. TRIM28 (Transcription intermediary factor 1-beta) represses transcription of [this gene product] [SIGNOR; PMID 17900823]
15. Transcription factors without a cited paper, each induces transcription of [this gene product]: JUN [RegNetwork, TFactS, TRED, DoRothEA confidence D]
16. hsa-miR-122a;hsa-miR-122 targets the mRNA of [this gene product] [miRTarBase; PMID 19296470]
17. Binding partners, no direction known: [this gene product] [HINT, HPRD, HuRI, IntAct; PMID 10944123, 14669989, 34734672, 25416956, 32296183]; ALDOC [HINT, InnateDB, IntAct; PMID 25910212, 26496610, 33961781, 25416956, 28514442, 31515488]; CTSD [Cui2007, Wang]; XRN1 [HPRD, SPIKE; PMID 15231747]

Intercellular roles and location: ecm, extracellular, intracellular
NetPath pathways: Epidermal growth factor receptor (EGFR)

Target: ALDOA
Identifier: P04075
Protein name: Fructose-bisphosphate aldolase A